Reaction: octanoyl-CoA + 5 NADH + 5 acetyl-CoA + 3 FADH2 + 11 H(+) = 3 FAD + 5 CoA + (9Z,12Z)-octadecadienoyl-CoA + 5 NAD(+) + 5 H2O
Mass and charge balanced.
Compounds:
- octanoyl-CoA (MNXM1093479; chebi:57386), C29H46N7O17P3S, charge -4, SMILES CCCCCCCC(=O)SCCNC(=O)CCNC(=O)[C@H](O)C(C)(C)COP(=O)([O-])OP(=O)([O-])OC[C@H]1O[C@@H](N2C=NC3=C2N=CN=C3N)[C@H](O)[C@@H]1OP(=O)([O-])[O-]
- NADH (MNXM10; chebi:57945), C21H27N7O14P2, charge -2, SMILES NC(=O)C1=CN([C@@H]2O[C@H](COP(=O)([O-])OP(=O)([O-])OC[C@H]3O[C@@H](N4C=NC5=C4N=CN=C5N)[C@H](O)[C@@H]3O)[C@@H](O)[C@H]2O)C=CC1
- acetyl-CoA (MNXM1104266; chebi:57288), C23H34N7O17P3S, charge -4, SMILES CC(=O)SCCNC(=O)CCNC(=O)[C@H](O)C(C)(C)COP(=O)([O-])OP(=O)([O-])OC[C@H]1O[C@@H](N2C=NC3=C2N=CN=C3N)[C@H](O)[C@@H]1OP(=O)([O-])[O-]
- FADH2 (MNXM1105762; chebi:58307), C27H33N9O15P2, charge -2, SMILES CC1=CC2=C(C=C1C)N(C[C@H](O)[C@H](O)[C@H](O)COP(=O)([O-])OP(=O)([O-])OC[C@H]1O[C@@H](N3C=NC4=C3N=CN=C4N)[C@H](O)[C@@H]1O)C1=C(N2)C(=O)NC(=O)N1
- H(+) (MNXM1; mnx:PROTON), H, charge 1, SMILES [H+]
- FAD (MNXM1364149; chebi:57692), C27H33N9O15P2, charge 0, SMILES CC1=CC2=C(C=C1C)N(C[C@H](O)[C@H](O)[C@H](O)COP(=O)(O)OP(=O)(O)OC[C@H]1O[C@@H](N3C=NC4=C3N=CN=C4N)[C@H](O)[C@@H]1O)C1=NC(=O)NC(=O)C1=N2
- CoA (MNXM727276; chebi:57287), C21H32N7O16P3S, charge -4, SMILES CC(C)(COP(=O)([O-])OP(=O)([O-])OC[C@H]1O[C@@H](N2C=NC3=C2N=CN=C3N)[C@H](O)[C@@H]1OP(=O)([O-])[O-])[C@@H](O)C(=O)NCCC(=O)NCCS
- (9Z,12Z)-octadecadienoyl-CoA (MNXM735506; chebi:57383), C39H62N7O17P3S, charge -4, SMILES CCCCC/C=C\C/C=C\CCCCCCCC(=O)SCCNC(=O)CCNC(=O)[C@H](O)C(C)(C)COP(=O)([O-])OP(=O)([O-])OC[C@H]1O[C@@H](N2C=NC3=C2N=CN=C3N)[C@H](O)[C@@H]1OP(=O)([O-])[O-]
- NAD(+) (MNXM8; chebi:57540), C21H26N7O14P2, charge -1, SMILES NC(=O)C1=CC=C[N+]([C@@H]2O[C@H](COP(=O)([O-])OP(=O)([O-])OC[C@H]3O[C@@H](N4C=NC5=C4N=CN=C5N)[C@H](O)[C@@H]3O)[C@@H](O)[C@H]2O)=C1
- H2O (WATER; mnx:WATER), H2O, charge 0, SMILES [H]O[H]

The same reaction in each source database:
- BiGG: 5 Acetyl-CoA + 3 Flavin adenine dinucleotide reduced + 5 H+ + 5 Nicotinamide adenine dinucleotide - reduced + Octanoyl-CoA (n-C8:0CoA) = 5 Coenzyme A + 3 Flavin adenine dinucleotide oxidized + 5 H2O H2O + 5 Nicotinamide adenine dinucleotide + Linoleic coenzyme A
- BiGG: 5 Acetyl-CoA + 3 Flavin adenine dinucleotide reduced + 5 H+ + 5 Nicotinamide adenine dinucleotide - reduced + Octanoyl-CoA (n-C8:0CoA) = 5 Coenzyme A + 3 Flavin adenine dinucleotide oxidized + 5 H2O H2O + 5 Nicotinamide adenine dinucleotide + Linoelaidyl coenzyme A

Names: Beta oxidation of fatty acid

Source identifiers: BiGG FAOXC182806m, BiGG FAOXC18280m
MetaNetX MNXR99321
